ccdc80 (ZFIN:ZDB-GENE-030616-56)
Organism: Danio rerio
Type: Gene Ontology causal activity model

Annotated activities:
- ccdc80 acts causally upstream of or within somitogenesis [mutant phenotype: PMID 25205658]
- ccdc80 acts causally upstream of or within regulation of systemic arterial blood pressure [mutant phenotype: PMID 27375481]